Reactions and enzymes of one metabolic pathway
1. UDP-alpha-D-galactose + 4-beta-D-galactosyl-O-beta-D-xylosyl-[protein] = UDP + 3-beta-D-galactosyl-4-beta-D-galactosyl-O-beta-D-xylosyl-[protein]
   enzyme: galactosylxylosylprotein 3-beta-galactosyltransferase (EC 2.4.1.134) [Homo sapiens B3GALT6; Mus musculus B3galt6]
   note: natural substrates, protein
   ids: MetaCyc 2.4.1.134-RXN; BRENDA BS434824
2. UDP-alpha-D-galactose + 3-O-(beta-D-xylosyl)-L-seryl-[protein] = 3-O-[beta-D-galactosyl-(1rarr4)-beta-D-xylosyl]-L-seryl-[protein] + H+ + UDP
   enzyme: xylosylprotein 4-beta-galactosyltransferase (EC 2.4.1.133) [Homo sapiens B4GALT7; Mus musculus B4galt7]
   note: natural substrates, protein
   ids: MetaCyc 2.4.1.133-RXN
3. UDP-D-xylose + [Protein]-L-serine <=> UDP + beta-D-Xyl-1-Ser
   enzyme: protein xylosyltransferase (EC 2.4.2.26) [Homo sapiens XYLT1, XYLT2; Mus musculus Xylt1, Xylt2]; EGF-domain serine xylosyltransferase (EC 2.4.2.63) [Homo sapiens POGLUT1; Mus musculus Poglut1]
   note: natural substrates, protein
   ids: KEGG R05925; MetaCyc 2.4.2.26-RXN
4. UDP-alpha-D-glucuronate + 3-O-[beta-D-galactosyl-(1rarr3)-beta-D-galactosyl-(1rarr4)-beta-D-xylosyl]-L-seryl-[protein] = UDP + 3-O-[beta-D-GlcA-(1rarr3)-beta-D-Gal-(1rarr3)-beta-D-Gal-(1rarr4)-beta-D-Xyl]-[core protein] + H+
   enzyme: galactosylgalactosylxylosylprotein 3-beta-glucuronosyltransferase (EC 2.4.1.135) [Homo sapiens B3GAT1, B3GAT2, B3GAT3; Mus musculus B3gat1, B3gat2, B3gat3]
   note: natural substrates, protein
   ids: MetaCyc 2.4.1.135-RXN
Gene names in square brackets are Swiss-Prot proteins with that EC number.

Pathway: glycosaminoglycan-protein linkage region biosynthesis (MetaCyc pathway; reactions matched in BKMS-react)